Kinetic measurements of one enzymatic reaction
Armoracia rusticana: peroxidase (EC 1.11.1.7).
  forward direction; pH 7; Km(2,3-Dimethoxyphenol) 0.005 ± 0.0006 M, Km(H2O2) 6e-06 ± 1e-06 M, rate const. 100 ± 10 s^-1, rate const. 2170 ± 121 s^-1, kcat 100 ± 10 s^-1, rate const. 1.7e+07 ± 1.4e+06 M^-1 s^-1, concentration(unknown compound) 1e-10 to 1e-09 M, rate const. 2e+04 ± 2000 M^-1 s^-1

Reaction: H2O2 + 2,3-Dimethoxyphenol <-> 2 H2O + Oxidized donor (SABIO-RK)